A compound

Properties:
Formula: C7H7Cl3NO3PS
Exact mass: 320.8950
Mol weight: 322.53

Classification:
Pesticides > Pesticides > Insecticides > Organophosphorus insecticides

This compound is Chlorpyrifos-methyl.
KEGG compound C14520
Also called: Chloropyriphos-methyl

Cross-references:
CAS: 5598-13-0
PubChem: 17395520
ChEBI: 34632
NIKKAJI: J3.075I
